Automatic matches of the figure's words to Homo sapiens gene names (unchecked): MUC1, LRP6, LRP5, APC, EGFR

Caption: Hypothetical model for EGFR-dependent loss of cell polarity and activation of Wnt signaling in CS-exposed human airway epithelium. A: The cell membrane of polarized airway epithelial cells is separated into apical and basolateral domains by intercellular junctional complexes located at the apicolateral cell membrane. MUC1 on the apical membrane, EGFR on the basolateral membrane, and β-catenin in complex with E-cadherin at the AJs (as part of junctional complex) form landmarks that delineate a polarized epithelial surface. Under normal physiological conditions, Wnt signaling occurs via the cell surface receptor, Frizzled (Fz) is off, and intracellular β-catenin released from the AJs is targeted by the GSK3β/Axin/APC complex for ubiquitination and degradation. B: On CS exposure, basolateral membrane-restricted EGFR is phosphorylated and translocated intracellularly. The cytoplasmic tail (CT) of transmembrane-MUC1 physically interacts with intracellularly translocated pEGFR and is phosphorylated either directly by pEGFR or through unidentified intermediates. Via an EGFR-dependent mechanism, MUC1-CT is cleaved from its extracellular mucin domain and released intracellularly where it forms a complex with β-catenin. MUC1-CT, E-cadherin, and adenomatous polyposis coli (APC) share a common binding motif structure for β-catenin; thus, MUC1-CT might potentially contribute to loss of cell-cell adhesion through competitive binding of β-catenin away from its complex with E-cadherin at the AJs as well as stabilize β-catenin by preventing APC complex-mediated β-catenin degradation. In complex with MUC1-CT, β-catenin accumulates in the cell nucleus and subsequently leads to the trans-activation of Wnt downstream nuclear target genes through the binding of its cotranscriptional factor, Lef-1 on DNA. The aberrant activation of canonical Wnt/β-catenin signaling in response to smoke is distinct from the “conventional” counterpart in that the smoke-elicited one is primarily EGFR-dependent (inhibited by AG1478) and the conventional counterpart is typically Wnt receptor-dependent (inhibited by Dkk-1). Structural molecules related to cell polarity and signaling molecules related to the Wnt/β-catenin pathway activation in response to CS are highlighted in colors. Dotted lines indicate hypothetical pathways that await further study.
Paper: Cigarette Smoke Induces Epidermal Growth Factor Receptor-Dependent Redistribution of Apical MUC1 and Junctional β-Catenin in Polarized Human Airway Epithelial Cells. Ying-Ting Chen, et al. Am J Pathol. 2010 Sep;177(3):1255-1264. PMC2928959, F6
Pathway figure: Hypothetical model for EGFR-dependent loss of cell polarity and activation of Wnt signaling in CS-exposed human airway epithelium
